Organism: Canis lupus familiaris
Source: CORUM
Cell line: epithelium
Purification: pull down
Reference: PMID 10934474

Subunits (4):
- PARD6A (par-6 family cell polarity regulator alpha): Par-6 family cell polarity regulator alpha
- CDC42 (cell division cycle 42): Cell division control protein 42 homolog
- PARD3 (par-3 family cell polarity regulator): Par-3 family cell polarity regulator
- PRKCZ (protein kinase C zeta): Protein kinase C

Complex: CDC42-Par6c-Par3-Prkcz complex
Only activated Cdc42 was able to bind to all three endogenous proteins.
Functions: small GTPase mediated signal transduction; anisotropic cell growth; axis specification; cell-cell junction assembly; cell junction
